Automatic matches of the figure's words to Homo sapiens gene names (unchecked): TIGAR, TSC2, PHGDH, MDM2, HP, FAH, SCO2, GLS2

Caption: p53 is involved in different critical points of metabolism control and cell signaling, being able to regulate key proteins and enzymes in cellular response to cancer. The Figure shows how p53 suppresses glycolysis and increases OxPhos (oxidative phosphorylation) while it regulates IGF signaling pathway. p53 regulates glucose uptake by some glucose transporters (GLUT1, GLUT3 and GLUT4) and regulates direct and indirectly enzymes in its downstream oxidation to pyruvate – HK, TIGAR, PFK1/2, G6PDH, PGM and ME1. p53 is also important for mitochondrial respiration through regulation of MCD, LPIN1, PANK1, CPT1C and SCO2. Furthermore, p53 regulates enzymes involved in amino acids metabolism such as PHGDH, which participates in serine metabolism derived from the 3PG, and GLS2, which catalyzes the hydrolysis of glutamine to glutamate, increasing TCA cycle flux. In cell signaling transduction, p53 reveals a crucial activity in suppressing downstream proteins of the IGF pathway, such as AKT, AMPK and S6Ks, modulating processes such as cell growth, autophagy and lipid metabolism. In cell signaling, proteins with positive relation with cancer are shown in red and negative relation in blue. Regular arrows represent activation and blunt arrows inhibition. Thicker arrows indicate increased reactions in cancer when compared to thin arrows.
Paper: p53 and metabolism: from mechanism to therapeutics. Fernando M. Simabuco, et al. Oncotarget. 2018 May 4;9(34):23780-23823. PMC5955117, Figure 1
Pathway figure: P53 regulates critical points in cell signaling and metabolism
